Organism: Homo sapiens
Source: HGNC, functional category of intercellular communication
Parent category: receptor

Members (5):
1. ACVR2A, ACVR2B, AMHR2, BMPR2, TGFBR2

Category: type2 serine threonine kinase